Left side:
- 2-oxoheptanedioate [2-oxopimelate(2−)]: CHEBI:72701; formula C7H8O5, charge -2; SMILES O=C([O-])CCCCC(=O)C(=O)[O-]
- acetyl-CoA [acetyl-CoA(4−)]: CHEBI:57288; formula C23H34N7O17P3S, charge -4; SMILES CC(=O)SCCNC(=O)CCNC(=O)[C@H](O)C(C)(C)COP(=O)([O-])OP(=O)([O-])OC[C@H]1O[C@@H](n2cnc3c(N)ncnc32)[C@H](O)[C@@H]1OP(=O)([O-])[O-]
- H2O [water]: CHEBI:15377; formula H2O, charge 0; SMILES O
Right side:
- (R)-trihomocitrate [(2R)-trihomocitrate(3−)]: CHEBI:72699; formula C9H11O7, charge -3; SMILES O=C([O-])CCCC[C@@](O)(CC(=O)[O-])C(=O)[O-]
- CoA [coenzyme A(4−)]: CHEBI:57287; formula C21H32N7O16P3S, charge -4; SMILES CC(C)(COP(=O)([O-])OP(=O)([O-])OC[C@H]1O[C@@H](n2cnc3c(N)ncnc32)[C@H](O)[C@@H]1OP(=O)([O-])[O-])[C@@H](O)C(=O)NCCC(=O)NCCS
- H(+) [hydron]: CHEBI:15378; formula H, charge 1; SMILES [H+]
Reaction SMILES (left to right): O=C([O-])CCCCC(=O)C(=O)[O-].CC(=O)SCCNC(=O)CCNC(=O)[C@H](O)C(C)(C)COP(=O)([O-])OP(=O)([O-])OC[C@H]1O[C@@H](N2C=NC3=C2N=CN=C3N)[C@H](O)[C@@H]1OP(=O)([O-])[O-].[H]O[H]>>O=C([O-])CCCC[C@@](O)(CC(=O)[O-])C(=O)[O-].CC(C)(COP(=O)([O-])OP(=O)([O-])OC[C@H]1O[C@@H](N2C=NC3=C2N=CN=C3N)[C@H](O)[C@@H]1OP(=O)([O-])[O-])[C@@H](O)C(=O)NCCC(=O)NCCS.[H+]
Status: approved, chemically balanced.

Enzymes curated in Swiss-Prot (5 proteins, 5 organisms):
- Methanocaldococcus jannaschii (strain ATCC 43067 / DSM 2661 / JAL-1 / JCM 10045 / NBRC 100440) (Methanococcus jannaschii): aksA, Homocitrate synthase AksA (Q57926; physiological direction left-to-right; experimental; PMID:9665716)
- Methanopyrus kandleri (strain AV19 / DSM 6324 / JCM 9639 / NBRC 100938): aksA, Homocitrate synthase AksA (Q8TW28; physiological direction left-to-right; by similarity)
- Methanosarcina acetivorans (strain ATCC 35395 / DSM 2834 / JCM 12185 / C2A): aksA, Homocitrate synthase AksA (Q8TKQ6; physiological direction left-to-right; by similarity)
- Methanosarcina mazei (strain ATCC BAA-159 / DSM 3647 / Goe1 / Go1 / JCM 11833 / OCM 88) (Methanosarcina frisia): aksA, Homocitrate synthase AksA (P58967; physiological direction left-to-right; by similarity)
- Methanothermobacter thermautotrophicus (strain ATCC 29096 / DSM 1053 / JCM 10044 / NBRC 100330 / Delta H) (Methanobacterium thermoautotrophicum): aksA, Homocitrate synthase AksA (O27667; physiological direction left-to-right; by similarity)

Literature: PMID:10940051, PMID:9665716

These participants make up RHEA:44928: 2-oxoheptanedioate + acetyl-CoA + H2O = (R)-trihomocitrate + CoA + H(+)
Cross-references: MetaCyc R215-RXN; KEGG R08332
